(E,E,E,E,E,E,E,Z,Z) decaprenyl phosphate (cpd15941) in ModelSEED biochemistry

formula C50H82O4P, charge -1, mass 777.0

BiGG decd_tb

Formed in:
- D-Arabinose + 3 decaprenylphosphoryl-beta-D-arabinofuranose <=> 3 (E,E,E,E,E,E,E,Z,Z) decaprenyl phosphate + tetra-arabinofuranoside (rxn10664)
- D-Arabinose + 5 decaprenylphosphoryl-beta-D-arabinofuranose <=> 5 (E,E,E,E,E,E,E,Z,Z) decaprenyl phosphate + hexa arabinofuranoside (rxn10666)
- acyl phosphatidylinositol mannoside di-mannose (tuberculosis) + (E,E,E,E,E,E,E,Z,Z) decaprenyl mannose phosphate <=> acyl phosphatidylinositol mannoside tri-mannose (tuberculosis) + (E,E,E,E,E,E,E,Z,Z) decaprenyl phosphate (rxn10677)
- decaprenylphosphoryl-beta-D-arabinofuranose + galactofuranosyl(30)-rhamanosyl-N-acetylglucosamyl-undecaprenyl diphosphate (M tb) <=> arabinofuranose-galactofuranosyl(30)-rhamanosyl-N-acetylglucosamyl-undecaprenyl diphosphate (M tb) + (E,E,E,E,E,E,E,Z,Z) decaprenyl phosphate (rxn10690)
- acyl phosphatidylinositol mannoside tri-mannose (tuberculosis) + (E,E,E,E,E,E,E,Z,Z) decaprenyl mannose phosphate <=> acyl phosphatidylinositol mannoside tetra-mannose (tuberculosis) + (E,E,E,E,E,E,E,Z,Z) decaprenyl phosphate (rxn10696)
- H2O + all trans Decaprenyl diphosphate <=> Phosphate + (E,E,E,E,E,E,E,Z,Z) decaprenyl phosphate (rxn10783)
Consumed in:
- 5-phosphoarabinose pyrophosphate + (E,E,E,E,E,E,E,Z,Z) decaprenyl phosphate <=> PPi + H+ + decaprenylphosphoryl-beta-D-5-phosphoarabinofuranose (rxn10740)
- GDP-mannose + (E,E,E,E,E,E,E,Z,Z) decaprenyl phosphate <=> GDP + H+ + (E,E,E,E,E,E,E,Z,Z) decaprenyl mannose phosphate (rxn10751)
- PRPP + (E,E,E,E,E,E,E,Z,Z) decaprenyl phosphate <=> PPi + decaprenylphosphoryl-beta-D-5-phosphoribose (rxn10784)